Pathway: methylglyoxal degradation
Organism: Francisella tularensis subsp. holarctica (strain FTNF002-00 / FTA)

Class: Secondary metabolite metabolism

Sub-pathway: (R)-lactate from methylglyoxal
Step 2 of 2: Hydroxyacylglutathione hydrolase, gene gloB (FTA_0693), UniProt A7NB16, EC 3.1.2.6
  an S-(2-hydroxyacyl)glutathione + H2O = a 2-hydroxy carboxylate + glutathione + H(+) [RHEA:21864]
  Cofactors: Zn(2+)
  Evidence for the pathway: by sequence model
